dihydroethidine
Cavia porcellus, Comparative Toxicogenomics Database, MeSH C514241

Dihydroethidine binds to protein:
- HTR1B (PMID 11888550)
